Caption: Biosynthetic pathway of eriodictyol from tyrosine. A The pathway introduced into the recombinant C. glutamicum in this study. B The monocistronic arrangement of the pathway genes responsible for naringenin production from tyrosine. TAL tyrosine ammonia lyase, 4CL 4-coumaroyl-CoA ligase, CHS chalcone synthase, CHI chalcone isomerase, F3′H flavonoid 3′-hydroxylase
Paper: Biosynthesis of eriodictyol from tyrosine by Corynebacterium glutamicum. Xia Wu, et al. Microb Cell Fact. 2022;21:86. PMC9107716, F1
Pathway figure: Biosynthesis of eriodictyol from tyrosine by Corynebacterium glutamicum
